dihydroserpentine + A = serpentine + AH2
Rhea reaction RHEA:58216

Left side:
- dihydroserpentine [dihydroserpentine(1+)]: CHEBI:142535; formula C21H23N2O3, charge 1; SMILES COC(=O)C1=CO[C@@H](C)[C@H]2C[N+]3=CCc4c([nH]c5ccccc45)[C@@H]3C[C@H]12
- A [hydrogen acceptor]: CHEBI:13193; formula R, charge 0; SMILES *
Right side:
- serpentine [serpentine(1+)]: CHEBI:142531; formula C21H21N2O3, charge 1; SMILES COC(=O)C1=CO[C@@H](C)[C@H]2C[n+]3ccc4c([nH]c5ccccc54)c3C[C@H]12
- AH2 [hydrogen donor]: CHEBI:17499; formula H2R, charge 0; SMILES [H]*[H]
Reaction SMILES (left to right): [H][C@@]12C[C@]3([H])C(C(=O)OC)=CO[C@@H](C)[C@@]3([H])C[N+]1=CCC1=C2NC2=C1C=CC=C2.*>>[H][C@]12CC3=[N+](C=CC4=C3NC3=C4C=CC=C3)C[C@]1([H])[C@H](C)OC=C2C(=O)OC.[H]*[H]
Status: approved, chemically balanced.
Comment: RHEA:58216 part of RHEA:58132

Literature: PMID:29942076
